Clinical potential of the Hippo-YAP pathway in bladder cancer
Clinical potential of the Hippo-YAP pathway in bladder cancer. Xin Cheng, et al. Front Oncol. 2022;12:925278. PMC9336529, F1

The Hippo pathway’s upstream serine-threonine kinase cascade regulates YAP/TAZ. MST1/2 and MAP4K families are the main kinases of the Hippo- kinases cascade. When they are phosphorylated, which subsequently inhibits the transcriptional activity of YAP () and TAZ () through phosphorylating LAST1/2 (–). On the contrary, when the Hippo-kinase cascade is “inactive”, it leads to YAP dephosphorylation, which translocates to the nucleus and binds to TEAD1–TEAD4, following with the transcription of downstream genes (–). Such as multiple anti-apoptotic and proliferative genes, including CTGF (connective tissue growth factor) and CYR61 (cysteine-rich angiogenic factor) (–). Other molecules regulating YAP/TAZ phosphorylation have also been reported in the literature, such as NDR1/2 (Nuclear Dbf2-related 1/2) (), SRC (–), NLK (Nemo-like kinase) (, ), AMPK (5’adenosine monophosphate-activated protein kinase) (–), and JNK (c-Jun N-terminal kinase) () have all been found to directly phosphorylate and hence control YAP/TAZ. Finally, YAP/TAZ is regulated in a kinase-independent manner (, , ).

Candidate Homo sapiens genes, from OCR of the figure and alias matching: NF2, MST1, SAV1, MOB1A, MOB1B, LATS1, LATS2
Candidate Mus musculus genes, from OCR of the figure and alias matching: Nf2, Mst1, Sav1, Mob1a, Mob1b, Lats1, Lats2
